Kif2c: innate immunity interactions
Curated in InnateDB. Organism: Mus musculus.

Eed interacts with Kif2c (physical association). coimmunoprecipitation, stem cell, embryo, PMID 24457600; affinity chromatography technology, PMID 24457600